iEcE24377_1341: Glutamate Metabolism
Organism: Escherichia coli O139:H28 str. E24377A
6 reactions and 10 genes.

1. Glutaminase, EC 6.3.5.2, 4.3.3.6, 6.3.5.5, 1.4.7.1, 6.3.5.4, 3.5.1.2, 6.3.4.2, 1.4.1.13, 3.5.1.38
   L-Glutamine + H2O => L-Glutamate + Ammonium  (periplasm)
   Genes: ansB [EcE24377A_3301]

2. Glutamine synthetase, EC 6.3.1.2
   ATP + L-Glutamate + Ammonium => ADP + L-Glutamine + H+ + Phosphate  (cytosol)
   Genes: glnA [EcE24377A_4392] or puuA [EcE24377A_1506]

3. Glutaminase, EC 6.3.5.2, 4.3.3.6, 6.3.5.5, 1.4.7.1, 6.3.5.4, 3.5.1.2, 6.3.4.2, 1.4.1.13, 3.5.1.38
   L-Glutamine + H2O => L-Glutamate + Ammonium  (cytosol)
   Genes: pabB [EcE24377A_2040] or glsA1 [EcE24377A_0524] or glsA2 [EcE24377A_1724]

4. Glutamate Decarboxylase, EC 4.1.1.15
   L-Glutamate + H+ => 4-Aminobutanoate + CO2  (cytosol)
   Genes: gadB [EcE24377A_1682]

5. Glutamate dehydrogenase (NADP), EC 1.4.1.13, 1.4.1.3, 1.4.1.4
   L-Glutamate + H2O + NADP+ <=> 2-Oxoglutarate + H+ + NADPH + Ammonium  (cytosol)
   Genes: gdhA [EcE24377A_1984]

6. Glutamate synthase (NADPH), EC 1.4.1.13
   2-Oxoglutarate + L-Glutamine + H+ + NADPH => 2 L-Glutamate + NADP+  (cytosol)
   Genes: gltB [EcE24377A_3700] and gltD [EcE24377A_3701]

Genes: glnA, puuA, gadB, gdhA, pabB, glsA1, glsA2, ansB, gltB, gltD